Tryptophan Metabolism: A Versatile Area Providing Multiple Targets for Pharmacological Intervention
Tryptophan Metabolism: A Versatile Area Providing Multiple Targets for Pharmacological Intervention. Abdulla Abu-Bakr Badawy. Egypt J Basic Clin Pharmacol. 2019;9:10.32527/2019/101415. PMC6520243, Figure 4

Adapted from in ref [] (A. A.-B. Badawy. Kynurenine pathway of tryptophan metabolism: regulatory and functional aspects. Int J Tryptophan Res. 10, 1-20, 2017 doi: 10.1177/1178646917691938. Abbreviations used are: ACMS (2-Amino-3-carboxymuconic acid-6-semialdehyde), AMS (2-Aminomuconic acid -6-semialdehyde), IDO (indoleamine 2,3-dioxygenase), TDO (tryptophan 2,3-dioxygenase).

Candidate Homo sapiens genes, from OCR of the figure and alias matching: TDO2, KMO, IDO1, TSTD1
